MiR-146 a/b effect on induction of endotoxin tolerance
MiR-146b Mediates Endotoxin Tolerance in Human Phagocytes. Tiziana Ada Renzi, et al. Mediators Inflamm. 2015;2015:145305. PMC4584235, Figure 6

MiR-146 a/b effect on induction of endotoxin tolerance. During overt inflammation activation of the TLR4 signaling pathway triggers the induction of proinflammatory cytokines, including TNFα, IL-6, CCL3, and IL-12. In the late phase of the inflammatory response, the induction of anti-inflammatory genes, including IL-10 and TGFβ, drives the expression of miR-146b through STAT3 and RUNX3, which negatively modulate TLR pathway at different steps, thus inducing tolerance.

Text mining of the figure suggests these Homo sapiens genes: TLR4, MYD88, RUNX3, TRAF6, STAT3, TNF
